S1P5 pathway

Organism: Homo sapiens
Source: NCI-Nature Pathway Interaction Database s1p_s1p5_pathway

Outcomes:
- negative regulation of cAMP metabolic process: activators (+): S1P/S1P5/Gi {form 2}
- telencephalon oligodendrocyte cell migration: negative regulators: RhoA/GTP {active}

Steps (the source gives no order; links and order are inferred where one step's product is used by another):

Step 1. Complex assembly
Reaction: S1P [extracellular region] + Gi family + S1P5 (S1PR5) → S1P/S1P5/Gi {form 2}
Where:
  Gi family = any of GNAI2, GNAI3, GNAO2, GNAO1, GNAZ, GNAI1
  S1P/S1P5/Gi {form 2} = complex of S1P, Gi family, S1P5 (S1PR5) {active}
Leads to: step 2, negative regulation of cAMP metabolic process

Step 2.
Reaction: RhoA/GDP {inactive} → RhoA/GTP {active}
Enzyme or catalyst: S1P/S1P5/Gi {form 2}
Where:
  RhoA/GDP {inactive} = complex of GDP, RHOA
  RhoA/GTP {active} = complex of GTP, RHOA
Evidence (PubMed): 17255471, 15703400
Leads to: telencephalon oligodendrocyte cell migration

Step 3. Complex assembly
Reaction: S1P [extracellular region] + G12 (GNA12) + S1P5 (S1PR5) → S1P/S1P5/G12 {form 2}
Where:
  S1P/S1P5/G12 {form 2} = complex of S1P, G12 (GNA12), S1P5 (S1PR5) {active}
Evidence (PubMed): 11705398

Members (9): GNA12, GNAI1, GNAI2, GNAI3, GNAO1, GNAZ, P29777, RHOA, S1PR5